MNXR158587: HMR 2727

Reaction: (R)-carnitine (MNXM1105737) [side 1] + (4E,7E,10E,13E,16E,19E)-docosahexaenoylcarnitine (MNXM8437) [side 2] = (R)-carnitine (MNXM1105737) [side 2] + (4E,7E,10E,13E,16E,19E)-docosahexaenoylcarnitine (MNXM8437) [side 1]
Mass and charge balanced. Transport between compartments.
Compounds:
- (R)-carnitine (MNXM1105737; chebi:16347), C7H15NO3, charge 0, SMILES C[N+](C)(C)C[C@H](O)CC(=O)[O-]
- (4E,7E,10E,13E,16E,19E)-docosahexaenoylcarnitine (MNXM8437; chebi:134424), C29H47NO4, charge 0, SMILES CC/C=C/CC/C=C/C/C=C/CC/C=C/CC/C=C/CCC(=O)OC(CC(=O)[O-])C[N+](C)(C)C

The same reaction in each source database:
- BiGG HMR_2727 (HMR 2727): L-Carnitine [cytosol] + Clupanodonyl carnitine [mitochondrion] = L-Carnitine [mitochondrion] + Clupanodonyl carnitine [cytosol]
